Pathway figure: Schematic pathway of vitamin E biosynthesis in plants
Paper: Identification of OsGGR2, a second geranylgeranyl reductase involved in α-tocopherol synthesis in rice. Eiichi Kimura, et al. Sci Rep. 2018;8:1870. PMC5789843, F1
Candidate Homo sapiens genes, from OCR of the figure and alias matching: GCGR, RHBDF2, PPOX

Caption: Schematic pathway of vitamin E biosynthesis in plants. Abbreviations: Toc, tocopherol; T3, tocotrienol; GGPP, geranylgeranyl pyrophosphate; PPP, phytyl pyrophosphate; HGA, homogentisic acid; HGGT, homogentisate geranylgeranyl transferase; GGR, geranylgeranyl reductase. These enzymes, chlorophyll synthase, and chlorophyll degradation related enzymes are involved in vitamin E biosynthesis in plants. R1and R2 represent methyl groups or hydrogen.
